Interference with thyroid serum binding protein transthyretin and subsequent adverse human neurodevelopmental toxicity
Adverse outcome pathway 152, AOP-Wiki. Short name: Transthyretin interference
OECD status: Under Development

Abstract:
This AOP describes adverse neurodevelopemental effects that may result from xenobiotic interference with thyroid serum binding protein transthyretin (TTR). Binding of TTR by a xenobiotic (the MIE) during certain developmental windows may disrupt the normal neurodevelopment of mammals through a transient increase in free thyroxine (T4) levels, permitting increased tissue uptake of thyroid hormone (TH), followed by a decrease in both serum and neuronal tissue concentrations. Due to the highly conserved nature of the TTR protein, birds, reptiles, fish and amphibians can also express TTR and be impacted by interference by xeniobiotics. The adverse consequences of TH insufficiency depend both on the severity and developmental timing, indicating that exposure to thyroid toxicants may produce different effects at different developmental windows of exposure. This AOP discusses the potential for developmental TTR interference to adversely impact hippocampal anatomy, function, gene expression and, ultimately, cognitive function.

Events in order:
1. Molecular initiating event: Binding, Transthyretin in serum [molecular level]
2. Key event: Increased, Uptake of thyroxine into tissue [cellular level]
3. Key event: Thyroxine (T4) in neuronal tissue, Decreased [organ level]
4. Key event: Hippocampal gene expression, Altered [tissue level]
5. Key event: Hippocampal anatomy, Altered [tissue level]
6. Key event: Hippocampal Physiology, Altered [tissue level]
7. Key event: Displacement, Serum thyroxine (T4) from transthyretin [molecular level]
8. Key event: Increased, Free serum thyroxine (T4) [tissue level]
9. Key event: Increased, Clearance of thyroxine from serum [tissue level]
10. Key event: Thyroxine (T4) in serum, Decreased [tissue level]
11. Adverse outcome: Cognitive function, decreased [individual level]

Causal links:
- Binding, Transthyretin in serum -> Displacement, Serum thyroxine (T4) from transthyretin (adjacent, evidence moderate, quantitative understanding low)
- Displacement, Serum thyroxine (T4) from transthyretin -> Increased, Free serum thyroxine (T4) (adjacent, evidence moderate, quantitative understanding low)
- Increased, Free serum thyroxine (T4) -> Increased, Clearance of thyroxine from serum (adjacent, evidence moderate, quantitative understanding low)
- Increased, Clearance of thyroxine from serum -> Thyroxine (T4) in serum, Decreased (adjacent, evidence moderate, quantitative understanding low)

Prototypical stressors: Halogenated phenols; Polychlorinated biphenyl; Polychlorinated dibenzodioxins; Polybrominated diphenyl ethers; Isoflavones; Perflourinated chemicals; Phthalates; Tetrabromobisphenol A (CAS 79-94-7); Clonixin (CAS 17737-65-4); Meclofenamic acid (CAS 644-62-2); 2,6-dinitro-p-cresol; Triclopyr (CAS 55335-06-3); 2,2',4,4'-Tetrahydroxybenzophenone (CAS 131-55-5)

Taxa (evidence): rat (high)
Life stages: Development (moderate)
Sex: Mixed (moderate)

Background:
Transthyretin is one of three ancient, highly conserved serum binding proteins that collectively act to transport thyroid hormone (TH) and thus help maintain normal homeostasis via modulation of the hypothalamic/pituitary/thyroid axis. In addition to TTR, albumin (ALB) and thyroxine-binding globulin (TBG) also serve to transport TH in serum and the relative contribution of each binding protein differs across species. In man, TBG has the greatest affinity for thyroxine (T4), followed by TTR and ALB shows the lowest affinity for T4 while prevalence in serum is the opposite, while in rat, TTR is the major serum transport protein (as rats lack TBG). Interference with TH serum binding proteins is one of several mechanisms through which xenobiotics and environmental contaminants can disrupt normal thyroid endocrine function ("thyroid disruptors") and development of this AOP is expected to contribute towards a fuller understanding of the mechanism of TTR interference and how it may be measured in vitro as part of a larger screening battery for thyroid toxicants.

Evidence for chemical initiation (Binding, Transthyretin in serum):
Rickenbacher et al (1986) provided initial direct evidence of competition for the T4 binding site using molecular modeling and binding assays using radiolabeled TH. Brouwer and van den Berg (1986) reported preferential binding of a metabolite of radiolabeled tetrachlorobiphenyl to TTR in rats (15 mg/kg, ip), using gel electrophoresis followed by HPLC analysis. Van den Berg (1990) used a competitive binding assay to assess the ability of hydroxylated chlorinated aromatic compounds to bind to radiolabeled T4. Van den Berg et al (1991) extended this work to 65 compounds from 12 different chemical groups in rats treated via a single ip dose and competitive binding assay. Chlorophenols were found to have higher affinity relative to other chlorinated aromatics, particular at higher levels of chlorination, and the combination and position of hydroxyl & chlorine atoms. {insert Figure 2/Van den Berg 1990}
Lans et al (1993) described the ability of hydroxylated metabolites of PCBs, PCDDs and PCDFs to act as competetive ligands at the TTR-T4 binding site using an in vitro binding assay. Many of the hydroxylated PCBs examined were more potent ligands than T4, as opposed to those PCDFs and PCDDs that lacked chlorine atoms substituted adjacent to hydroxyl groups. When the hydroxyl group was in the meta or para positions, a 35- to 136-fold greater potency was found relative to ortho substitutions. These results were confirmed through later competitive binding work published by Cheek et al (1999) and Chauhan et al (2000).
Weiss et al (2009) first confirmed competitive binding of TTR with perfluorinated compounds (PFCs)

Regulatory relevance (Cognitive function, decreased):
A prime example of impairments in cognitive function as the adverse outcome for regulatory action is developmental lead exposure and IQ function in children (Bellinger, 2012). In addition, testing for the impact of chemical exposures on cognitive function, often including spatially-mediated behaviors, is an integral part of both EPA and OECD developmental neurotoxicity guidelines (USEPA, 1998; OECD, 2007).

Domain of applicability:
Taxonomic: According to the evaluation of the empirical taxonomic domain of applicability (tDOA) of an adverse outcome pathway network for thyroid hormone system disruption (THSD) by Haigis et al., 2023, the level of confidence for a linkage between TTR binding in serum and altered thyroid hormone (TH) levels, as well as for a linkage between THSD and developmental neurotoxicity (DNT) in general, was considered high for mammals . For fish, the level of confidence was evaluated to be moderate for a linkage between TTR binding in serum and altered TH levels and high for a linkage between THSD and DNT in general. In addition, the level of confidence was considered moderate for amphibians and birds for a linkage between THSD and DNT in general. For birds and amphibians in vitro evidence of TTR binding is available, however mostly without a clear link to THSD in vivo. This was supported by structural protein conservation analysis by Haigis et al., 2023. Structural protein conservation of mammalian, fish, avian, amphibian and reptilian TTR was found compared to the human (Homo sapiens) protein target using the U.S. Environmental Protection Agency’s Sequence Alignment to Predict Across Species Susceptibility (SeqAPASS v6.0; seqapass.epa.gov/seqapass/) tool, while acknowledging the potential existence of interspecies differences in conservation. However, a lower level of conservation was found in fish compared to the other vertebrates. Evidence specifically linking THSD to decreased cognitive function in nonmammalian vertebrates is generally missing. No empirical evidence linking THSD to decreased cognitive function was found for reptiles, but this taxon is considered part of the plausible tDOA based on the evaluation by Haigis et al., 2023. Scientific inference and the presence of comparable neurological structures indicate that decreased cognitive function can plausibly be measured and is plausibly linked to THSD (Hussan et al., 2022, Naumann et al., 2015, Rivera and Lock, 2008).

Essentiality of the key events:
Molecular Initiating Event Summary, Key Event Summary
Provide an overall assessment of the essentiality for the key events in the AOP. Support calls for individual key events can be included in the molecular initiating event, key event, and adverse outcome tables above.
In vivo evidence for MIE
Kohrle et al (1989) added 10 μmol/L 3-methyl-4’,6-dihydroxy-3’,5-dibromo-flavone (EMD 21388) to pooled rat serum and measured displacement of [125I]-T4 from TTR. EMD21388 was synthesized using “molecular drug design” (and resembles T4) to help confirm previous findings that certain flavonoid deiodinase inhibitors also displaced thyroxine (T4) for TTR (or T3-binding prealbumin). Displacement of [125I] from TTR in rat serum was analyzed by gel electrophoresis (PAGE) and individual serum samples were assayed for T3 and T4 content by RIA and % free TH by equilibrium dialysis (lower limit of detectability 0.3 ug/dL for T4). There was a significant increase in % free T4 (0.031 to 0.124), which was dose-dependent and resulted in complete inhibition of [125I]-T4/TTR at 8-10 umol (radiolabeled TH were displaced primarily to albumin).
insert Fig 2 from Kohrle et al 1989
One to 4 hours following ip delivery of 2 μmol/100 g BW to euthyroid Sprague-Dawley rats (a dose that is 1000x higher than daily T4 production in rat), inhibition of [125I]-T4/TTR binding was observed. T4 decreased from 5.6 to 2.3 ug/dl after 1 hour and remained low while % free T4 increased from 0.035 to 0.091 and remained high; however, free T4 did not change. TSH decreased to very low values after 2 hours and increased slightly, despite no change in the free TH concentration (hypothyroid rats did not show changes in serum TSH following EMD 21388 administration). Lueprasitsakul et al (1990) performed a series of experiments with Sprague-Dawley rats using smaller doses of EMD 21388 (up to 2 μmol /100 g BW) and the same measurement methods (RIA, equilibrium dialysis). Administration of 2 μmol of EMD 21388 inhibited [125I]-T4/TTR binding within a few minutes, displacing [125I] to albumin to a greater degree of magnitude, due to slight differences in preparing the EMD 21388 solutions. Dose-dependent decreases in displacement were found with decreasing dose.
insert Figure 1 & Figure 2
Following a single dose of 2 μmol, a significant decrease was seen in total serum T4 after 10 minutes that persisted, % free T4 also increased immediately (peaked after 10 minutes) and stayed elevated and a significant increase in free T4 was observed within three minutes that stayed elevated for 60 minutes. Following a single dose of 0.3 μmol, decreased [125I]-T4/TTR binding was observed reaching a nadir after 10 minutes and slowly recovering over the 180-minute experiment. The % free T4 and serum free T4 both increased and returned to normal after 180 minutes as well while total serum T4 hit a nadir after 10 minutes and mostly recovered. Serum TSH decreased after 20 minutes, significantly at the nadir hit after 60 minutes.

Known modulating factors:
Modulating Factor (MF) | Influence or Outcome | KER(s) involved
| |

References:
Abdalla, S.M. and A.C. Bianco. (2014) Defending plasma T3 is a biological priority. Clin. Endocrinol. (Oxf) 81(5): 633-641.
Alshehri, B., D’Souza, D. G., Lee, J. Y., Petratos, S., & Richardson, S. J. (2015). The Diversity of Mechanisms Influenced by Transthyretin in Neurobiology: Development, Disease and Endocrine Disruption. Journal of Neuroendocrinology, 27(5), 303–323. http://doi.org/10.1111/jne.12271
Andrea, T.A., R.R. Cavalieri, I.D. Goldfine and E.C. Jorgensen (1980) Binding of thyroid hormones and analogues to the human plasma protein prealbumin. Biochemistry 19(1): 55-63.
Aqai, P., C. Fryganas, M. Mizuguchi, W. Haasnoot and M.W. Nielen. (2012) Triple bioaffinity mass spectrometry concept for thyroid transporter ligands. Anal. Chem. 84(15): 6488-6493.
Athanasiadou, M., S.N. Cuadra, G. Marsh, A> Bergman, and K. Jakobsson. (2008) Polybrominated diphenyl ethers (PBDEs) and bioaccumulative hydroxylated PBDE metabolites in young humans from Managua, Nicaragua. Environ. Health Perspect. 116(3): 400-408.
Barter, R.A. and C.D. Klaassen. (1994) Reduction of thyroid hormone levels and alteration of thyroid function by four representative UDP-glucuronosyltransferase inducers in rats. Toxicol. Appl. Pharmacol. 128(1): 9-17.
Blake, C.C., J.M. Burridge and S.J. Oatley. (1978) X-ray analysis of thyroid hormone binding to prealbumin. Biochem Soc. Trans. 6(6): 1114-1118.
Bloom, M.S., J.E. Vena, J.R. Olson and P.J. Kostyniak. (2009) Assessment of polychlorinated biphenyl congeners, thyroid stimulating hormone, and free thyroxine among New York state anglers. Int. J. Hyg. Environ. Health 212(6): 599-611.
Branchi, I., E. Alleva and L.G. Costa. (2002) Effects of perinatal exposure to a polybrominated diphenyl ether (PBDE 99) on mouse neurobehavioural development. Neurotoxicology 23(3): 375-384.
Brouwer, a, & van den Berg, K. J. (1986). Binding of a metabolite of 3,4,3’,4'-tetrachlorobiphenyl to transthyretin reduces serum vitamin A transport by inhibiting the formation of the protein complex carrying both retinol and thyroxin. Toxicology and Applied Pharmacology, 85(3), 301–312.
Calvo, R.M., E. Jauniaux, B. Gulbis, M. Asuncion, C. Gervy, B. Contempre and G. Morreale de Escobar. (2002) Fetal tissues are exposed to biologically relevant free thyroxine concentrations during early phases of development. J. Clin. Endocrinol. Metab. 87(4); 1768-1777.
Cao, J., L.H. Guo, B. Wan and Y. Wei. (2011) In vitro fluorescence displacement investigation of thyroxine transport disruption by bisphenol A. J. Environ Sci, (China) 23(2): 315-321.
Cao, J., Y. Lin, L.H. Guo, A.Q. Zhang, Y. Wei and Y. Yang. (2010) Structure-based investigation on the binding interaction of hydroxylated polybrominated diphenyl ethers with thyroxine transport proteins. Toxicology 277(1-3): 20-28.
Chan, S.Y., J.A. Franklyn, H.N. Pemberton, J.N. Bulmer, T.J. Visser, C.J. McCabe and M.D. Kilby. (2006) Monocarboxylate transporter 8 expression in the human placenta: the effects of severe intrauterine growth restriction. J. Endocrinol. 189(3): 465-471.
Chan, S., S. Kachilele, C.J. McCabe, L.A. Tannahill, K. Boelaert, N.J. Gittoes, T.J. Visser, J.A. Franklyn and M.D. Kilby. (2002) Early expression of thyroid hormone deiodinases and receptors in human fetal cerebral cortex. Brain Res. Dev. Brain Res. 138(2): 109-116.
Chang, S.C., J.R. Thibodeaux, M.L. Eastvold, D.J. Ehresman, J.A. Bjork, J.W. Froehlich, C. Lau, R.J. Singh, K.B. Wallace and J.L. Butenhoff. (2008) Thyroid hormone status and pituitary function in adult rats given oral doses of perfluorooctanesulfonate (PFOS). Toxicology 243(3): 330-339.
Chanoine, J.-P., Alex, S., Fang, S. L., Stone, S., Leonard, J. L., Kohrle, J., & Braverman, L. E. (1992). Role of transthyretin in the transport of thyroxine from the blood to the choroid plexus, the cerebrospinal fluid and the brain. Endocrinology, 130(2), 933–938.
Chauhan, K. R., Kodavanti, P. R. S., & McKinney, J. D. (2000). Assessing the Role of ortho-Substitution on Polychlorinated Biphenyl Binding to Transthyretin, a Thyroxine Transport Protein. Toxicology and Applied Pharmacology, 162(1), 10–21. http://doi.org/10.1006/taap.1999.8826
Cheek, A.O., K. Kow, J. Chen and J.A. McLachlan. (1999) Potential mechanisms of thyroid disruption in humans: interaction of organochlorine compounds with thyroid receptor, transthyretin, and thyroid-binding globulin. Environ. Health Perspect. 107(4): 273-278.
Chevrier, J., K.G. Harley, A. Bradman, M. Gharbi, A. Sjodin and B. Eskenazi. (2010) Polybrominated diphenyl ether (PBDE) flame retardants and thyroid hormone during pregnancy. Environ. Health Perspect. 118(10) : 1444-1449.
Chopra, I.J., P. Taing and L. Mikus. (1996) Direct determination of free triiodothyronine (T3) in undiluted serum by equilibrium dialysis/radioimmunoassay (RIA). Thyroid 6(4): 255-259.
Costa, L.G., R. de Laat, S. Tagliaferri and C. Pellacani. (2014) A mechanistic view of polybrominated diphenyl ether (PBDE) developmental neurotoxicity. 230(2): 282-294.
Dallaire, R., G. Muckle, E. Dewailly, S.W. Jacobson, J.L. Jacobson, T.M. Sandanger, C.D. Sandau and P. Ayotte. (2009a) Thyroid hormone levels of pregnant inuit women and their infants exposed to environmental contaminants. Environ. Health Perspect. 117(6): 1014-1020.
Dallaire, R., E. Dewailly, D. Pereg, S. Dery and P. Ayotte. (2009b) Thyroid function and plasma concentrations of polyhalogenated compounds in Inuit adults. Environ. Health Perspect. 117(9): 1380-1386.
Darnerud, P.O., D. Morse, E. Klasson-Wehler and A Brouwer. (1996) Binding of a 3,3', 4,4'-tetrachlorobiphenyl (CB-77) metabolite to fetal transthyretin and effects on fetal thyroid hormone levels in mice. Toxicology 106(1-3): 105-114.
De Escobar, G.M., M.J. Obregon and F.E. del Rey. (2004) Maternal thyroid hormones early in pregnancy and fetal brain development. Best Pract. Res. Clin. Endocrinol. Metab. 18(2): 225-248.
Dirinck, E., A.C. Dirtu, G. Malarvanna, A. Covaci, P.G. Jorens and L.F. Van Gall. (2016) A Preliminary Link between Hydroxylated Metabolites of Polychlorinated Biphenyls and Free Thyroxin in Humans. Int. J. Environ. Res. Public Health 13(4): 421.
Eguchi, A., K. Nomiyama, N. Minh Tue, P.T. Trang, P. Hung Viet, S. Takahashi and S. Tanabe. (2015) Residue profiles of organohalogen compounds in human serum from e-waste recycling sites in North Vietnam: Association with thyroid hormone levels. Environ. Res. 137: 440-449.
Emerson, C.H., J.H. Cohen III, R.A Yung, S. Alex and S.L. Fang. (1990) Gender-related differences of serum thyroxine-binding proteins in the rat. Acta Endocrinol. (Copenh) 123(1): 72-78.
Erratico, C.A., A. Steitz and S.M. Bandiera. (2013) Biotransformation of 2,2',4,4'-tetrabromodiphenyl ether (BDE-47) by human liver microsomes: identification of cytochrome P450 2B6 as the major enzyme involved. Chem. Res. Toxicol. 26(5): 721-731.
Erratico, C.A., S.C. Moffatt and S.M. Bandiera. (2011) Comparative oxidative metabolism of BDE-47 and BDE-99 by rat hepatic microsomes. Toxicol. Sci. 123(1): 37-47.
Eskenazi, B., J. Chevrier, S.A. Rauch, K. Kogul, K.G. Harley, C. Johnson, C. Trujillo, A. Sjodin and A. Bradman. (2013) In utero and childhood polybrominated diphenyl ether (PBDE) exposures and neurodevelopment in the CHAMACOS study. 121(2) : 257-262.
Feo, M.L., M.S. Gross, B.P. McGarrigle, E. Eljarrat, D. Barcelo, D.S. Aga and J.R. Olson. (2013) Biotransformation of BDE-47 to potentially toxic metabolites is predominantly mediated by human CYP2B6. Environ. Health Persepct. 121(4): 440-446.
Ferguson, R.N., H. Edelhoch, H.A. Saroff, J. Robbins and H.J. Cahnmann (1975) Negative cooperativity in the binding of thyroxine to human serum prealbumin. Preparation of tritium-labeled 8-anilino-1-naphthalenesulfonic acid. Biochemistry 14(2): 282-289.
Friesema EC, Jansen J, Jachtenberg JW, Visser WE, Kester MH, Visser TJ 2008 Effective cellular uptake and efflux of thyroid hormone by human monocarboxylate transporter 10. Molecular endocrinology (Baltimore, Md 22:1357-1369
Friesema EC, Kuiper GG, Jansen J, Visser TJ, Kester MH 2006 Thyroid hormone transport by the human monocarboxylate transporter 8 and its rate-limiting role in intracellular metabolism. Molecular endocrinology (Baltimore, Md 20:2761-2772
Friesma, E.C., J. Jansen and T.J. Visser. (2005) Thyroid hormone transporters. Biochem. Soc. Trans. 33(part 1): 228-232.
Friesema EC, Ganguly S, Abdalla A, Manning Fox JE, Halestrap AP, Visser TJ 2003 Identification of monocarboxylate transporter 8 as a specific thyroid hormone transporter. J Biol Chem 278:40128-40135
Grimm, F. a., Lehmler, H. J., He, X., Robertson, L. W., & Duffel, M. W. (2013). Sulfated metabolites of polychlorinated biphenyls are high-affinity ligands for the thyroid hormone transport protein transthyretin. Environmental Health Perspectives, 121(6), 657–662.
Gutshall, D.M., G.D. Pilcher and A.E. Langley. (1989) Mechanism of the serum thyroid hormone lowering effect of perfluoro-n-decanoic acid (PFDA) in rats. J. Toxicol. Environ. Health 28(1): 53-65.
Hagenbuch, B. (2007) Cellular entry of thyroid hormones by organic anion transporting polypeptides. Best Pract. Res. Clin. Endocrinol. Metab. 21(2): 209-221.
Hagenbuch B, Meier PJ 2004 Organic anion transporting polypeptides of the OATP/ SLC21 family: phylogenetic classification as OATP/ SLCO superfamily, new nomenclature and molecular/functional properties. Pflugers Arch 447:653-665
Hagmar, L., L. Rylander, E. Dyremark, E. Klasson-Wehler and E.M. Erfurth. (2001a). Plasma concentrations of persistent organochlorines in relation to thyrotropin and thyroid hormone levels in women. Int. Arch. Occup. Environ. Health 74(3): 184-188.
Hagmar, L., J. Bjork, A. Sjodin, A. Bergman and E.M. Erfurth. (2001b) Plasma levels of persistent organohalogens and hormone levels in adult male humans. Arch. Environ. Health 56(2): 138-143.
Haigis A-C., Vergauwen L., LaLone C.A., Villeneuve D.L., O'Brien J.M., Knapen D. (2023). Cross-species applicability of an adverse outcome pathway network for thyroid hormone system disruption. Toxicol Sci. 195, 1-27.
Hallgren, S., T. Sinjari, H. Hakansson and P.O. Darnerud. (2001) Effects of polybrominated diphenyl ethers (PBDEs) and polychlorinated biphenyls (PCBs) on thyroid hormone and vitamin A levels in rats and mice. 75(4): 200-208.
Hallgren, S. and P.O. Darnerud. (2002) Polybrominated diphenyl ethers (PBDEs), polychlorinated biphenyls (PCBs) and chlorinated paraffins (CPs) in rats-testing interactions and mechanisms for thyroid hormone effects. Toxicology 177(203): 227-243.
Hamers, T., J.H. Kamstra, E. Sonneveld, A.J. Murk, M.H. Kester, P.L. Andersson, J. Legler and A. Brouwer. (2006) In vitro profiling of the endocrine-disrupting potency of brominated flame retardants. Toxicol. Sci. 92(1): 157-173.
Hamers, T., Kamstra, E. Sonneveld, A.J. Murk, T.J. Visser, M.J. Van Velzen, A. Brouwer and A. Bergman. (2008) Biotransformation of brominated flame retardants into potentially endocrine-disrupting metabolites, with special attention to 2,2',4,4'-tetrabromodiphenyl ether (BDE-47). Mol. Nutr. Food Res. 52(2): 284-298.
Harley, K.G., A.R. Marks, J. Chevrier, A. Bradman, A. Sjodin and B. Eskenazi. (2010) PBDE concentrations in women's serum and fecundability. Environ. Health Perspect. 118(5): 699-704.
Henneman, G., R. Docter, E.C. Friesma, M. de Jong, E.P. Krenning and T.J. Visser. (2001) Plasma membrane transport of thyroid hormones and its role in thyroid hormone metabolism and bioavailability. Endocr. Rev. 22(4): 451-476.
Heuer, H. (2007) The importance of thyroid hormone transporters for brain development and function. Best Pract. Res. Clin. Endocrinol. Metab. 21(2): 265-276.
Hood, A. and C.D. Klaassen. (2000a) Differential effects of microsomal enzyme inducers on in vitro thyroxine (T(4)) and triiodothyronine (T(3)) glucuronidation. Toxicol. Sci. 55(1): 78-84.
Hood, A. and C.D. Klaassen. (2000b) Effects of microsomal enzyme inducers on outer-ring deiodinase activity toward thyroid hormones in various rat tissues. Toxicol. Appl. Pharmacol. 163(3): 240-248.
Hovander, L., M. Athanasiadou, L. Asplund, S. Jensen and E.K. Wehler. (2000). Extraction and cleanup methods for analysis of phenolic and neutral organohalogens in plasma. 24(8): 696-703.
Hume, R., J. Simpson, C. Delahunty, H. van Toor, S.Y. Wu, F.L. Williams, T.J. Visser et al. (2004) Human fetal and cord serum thyroid hormones: developmental trends and interrelationships. J. Clin. Endocrinol. Metab. 89(8): 4097-4103.
Hussan, M. T., Sakai, A., and Matsui, H. (2022). Glutamatergic pathways in the brains of turtles: A comparative perspective among reptiles, birds, and mammals. Front. Neuroana. 16, 937504.
Inoue, K., F. Okada, R. Ito, S. Kato, S. Sasaki, S. Nakajima, A. Uno, Y. Saijo, F. Sata, Y. Yoshimura, R. Kishi and H. Nakazawa. (2004) Perfluorooctane sulfonate (PFOS) and related perfluorinated compounds in human maternal and cord blood samples: assessment of PFOS exposure in a susceptible population during pregnancy. Environ. Health Perspect. 112(11): 1204-1207.
Kato, Y., K. Haraguchi, M. Onishi, S. Ikushiro, T. Endo, C. Ohta, N. Koga, S Yamada and M. Degawa. (2014) 3,3',4,4'-Tetrachlorobiphenyl-mediated decrease of serum thyroxine level in C57BL/6 and DBA/2 mice occurs mainly through enhanced accumulation of thyroxine in the liver. Biol. Pharm. Bull. 37(3) 504-509.
Kato, Y., M. Onishi, K. Haraguchi, S. Ikushiro, C. Ohta, N. Koga, T. Endo, S. Yamada and M. Degawa. (2013) A possible mechanism for 2,3',4,4',5'-pentachlorobiphenyl-mediated decrease in serum thyroxine level in mice. Biol. Pharm. Bull. 36(10): 1594-1601.
Kato, Y., S. Tamaki, K. Haraguchi, S. Ikushiro, M. Sekimoto, C. Ohta, T. Endo, N. Koga, S. Yamada and M. Degawa. (2012) Comparative study on 2,2',4,5,5'-pentachlorobiphenyl-mediated decrease in serum thyroxine level between C57BL/6 and its transthyretin-deficient mice. Toxicol. Appl. Pharmacol. 263(3): 323-329.
Kato, Y., M. Onishi, K. Haraguchi, S. Ikushiro, C. Ohta, N. Koga, T. Endo, S. Yamada and M. Degawa. (2011) A possible mechanism for 2,2',4,4',5,5'-hexachlorobiphenyl-mediated decrease in serum thyroxine level in mice. Toxicol. Appl. Pharmacol. 254(1): 48-55.
Kato, Y., K. Haraguchi, M. Kubota, Y. Seto, S. Ikushiro, T. Sakaki, N. Koga, S. Yamada and M. Degawa. (2009) 4-Hydroxy-2,2',3,4',5,5',6-heptachlorobiphenyl-mediated decrease in serum thyroxine level in mice occurs through increase in accumulation of thyroxine in the liver. Drug Metab. Dispos. 37(10): 2095-2102.
Kato, Y., S. Ikushiro, R. Takiguchi, K. Haraguchi, N. Koga, S. Uchida, T. Sakaki, S. Yamada, J. Kanno and M. Degawa. (2007) A novel mechanism for polychlorinated biphenyl-induced decrease in serum thyroxine level in rats. Drug Metab. Dispos. 35(10) : 1949-1955.
Kato, Y., S. Ikushiro, K. Haraguchi, T. Yamazaki, Y. Ito, H. Suzuki, R. Kimura, S. Yamada, T. Inoue and M. Degawa. (2004) A possible mechanism for decrease in serum thyroxine level by polychlorinated biphenyls in Wistar and Gunn rats. Toxicol. Sci. 81(2): 309-315.
Kato, Y., K. Haraguchi, T. Yamazuki, Y. Ito, S. Miyajima, K. Nemoto, N. Koga, R. Kimura and M. Degawa. (2003) Effects of polychlorinated biphenyls, kanechlor-500, on serum thyroid hormone levels in rats and mice. Toxicol. Sci. 72(2): 235-241.
Kim, S.Y., E.S. Choi, H.J. Lee, C. Moon and E. Kim. (2015) Transthyretin as a new transporter of nanoparticles for receptor-mediated transcytosis in rat brain microvessels. Colloids Surf B Biointerfaces 136: 989-996.
Kim do K, Kanai Y, Matsuo H, Kim JY, Chairoungdua A, Kobayashi Y, Enomoto A, Cha SH, Goya T, Endou H 2002 The human T-type amino acid transporter-1: characterization, gene organization, and chromosomal location. Genomics 79:95-103
Kohrle, J., S.L. Fang, Y. Yang, K. Irmscher, R.D. Hesch, S. Pino, S. Alex, and L.E. Braverman. (1989). Rapid effects of the flavonoid EMD 21388 on serum thyroid hormone binding and thyrotropin regulation in the rat. Endocrinoloy 125: 532-537
Koopman-Essenboom, C., D.C. Morse, N. Weisglas-Kuperus, I.J. Lutkeschipholt, C.G. Van der Paauw, L.G. Tuinstra, A. Brouwer and P.J. Sauer. (1994) Effects of dioxins and polychlorinated biphenyls on thyroid hormone status of pregnant women and their infants. Pediatr. Res. 36(4): 468-473.
Lans, M. C., Klasson-Wehler, E., Willemsen, M., Meussen, E., Safe, S., & Brouwer, A. (1993). STRUCTURE-DEPENDENT, COMPETITIVE INTERACTION OF HYDROXY-POLYCHLOROBIPHENYLS, -DIBENZO-p-DIOXINS AND -DIBENZOFURANS WITH HUMAN TRANSTHYRETIN. Chemico-Biological Interactions, 88, 7–21.
Lans, M. C., Spiertz, C., Brouwer, a, & Koeman, J. H. (1994). Different competition of thyroxine binding to transthyretin and thyroxine-binding globulin by hydroxy-PCBs, PCDDs and PCDFs. European Journal of Pharmacology, 270(2-3), 129–136. http://doi.org/10.1016/0926-6917(94)90054-X
Larsson, M., Pettersson, T., & Carlström, a. (1985). Thyroid hormone binding in serum of 15 vertebrate species: isolation of thyroxine-binding globulin and prealbumin analogs. General and Comparative Endocrinology, 58(3), 360–375.
Loubiere, L.S., E. Vasilopoulou, J.N. Bulmer, P.M. Taylor, B. Stieger, F. Verrey, C.J. McCabe, J.A. Franklyn, M.D. Kilby and S.Y. Chan. (2010) Expression of thyroid hormone transporters in the human placenta and changes associated with intrauterine growth restriction. Placenta 31(4): 295-304.
Lueprasitsakul, W., Alex, S., Fang, S. L., Pino, S., Irmscher, K., Köhrle, J., & Braverman, L. E. (1990). Flavonoid administration immediately displaces thyroxine (T4) from serum transthyretin, increases serum free T4, and decreases serum thyrotropin in the rat. Endocrinology 126 (6)
Lupton, S.J., P. McGarrigle, J.R. Olson, T.D. Wood and D.S. Aga. (2010) Analysis of hydroxylated polybrominated diphenyl ether metabolites by liquid chromatography/atmospheric pressure chemical ionization tandem mass spectrometry. Rapid Commun. Mass. Spectrom. 24(15): 2227-2235.
Lupton, S.J., B.P. McGarrigle, J.R. Olson, T.D. Wood and D.S. Aga. (2009) Analysis of hydroxylated polybrominated diphenyl ether metabolites by liquid chromatography/atmospheric pressure chemical ionization tandem mass spectrometry. 22(11): 1802-1809.
Malmberg, T., M. Athanasiadou, G. Marsh, I. Brandt and A. Bergman. (2005) Identification of hydroxylated polybrominated diphenyl ether metabolites in blood plasma from polybrominated diphenyl ether exposed rats. 39(14): 5342-5348.
Marchesini, G.R., E. Meulenberg, W. Haasnoot, M. Mizuguchi and H. Irth. (2006) Biosensor recognition of thyroid-disrupting chemicals using transport proteins. Anal. Chem. 78(4): 1107-1114.
Marchesini, G.R., A. Meimaridou, W. Haasnoot, E. Meulenberg, F. Albertus, M. Mizuguchi, M. Takeuchi, H. Irth and A.J. Murk. (2008) iosensor discovery of thyroxine transport disrupting chemicals. Toxicol. Appl. Pharmacol. 232(1): 150-160.
Martin, L.A., D.T. Wilson, K.R> Reuhl, M.A. Gallo and C.D. Klaassen. (2012) Polychlorinated biphenyl congeners that increase the glucuronidation and biliary excretion of thyroxine are distinct from the congeners that enhance the serum disappearance of thyroxine. Drug Metab. Dispos. 40(3): 588-595.
Martin, L. and C.D. Klaassen. (2010) Differential effects of polychlorinated biphenyl congeners on serum thyroid hormone levels in rats. Toxicol. Sci. 117(1): 36-44.
Meerts, I.A., Y. Assink, P.H. Cenjin, J.H. Van Den Berg, B.M. Weijers, A. Bergman, J.H. Koeman and A. Brouwer. (2002) Placental transfer of a hydroxylated polychlorinated biphenyl and effects on fetal and maternal thyroid hormone homeostasis in the rat. Toxicol. Sci. 68(2): 361-371.
Meerts, I.A., J.J. van Zanden, E.A. Lujiks, I. van Leeuwen-Bol, G. Marsh, E. Jakobsson, A. Bergman and A. Brouwer. (2000) Potent competitive interactions of some brominated flame retardants and related compounds with human transthyretin in vitro. Toxicol. Sci. 56(1): 95-104.
Mendel, C. M. (1989). Modeling thyroxine transport to liver : rejection of the “enhanced dissociation” hypothesis as applied to thyroxine. Am J Physiol, 257(Endocrinol Metab 20), E764–E771.
Mendel, C. M., Cavalieri, R. R., & Kohrle, J. (1992). Thyroxine (T4) transport and distribution in rats treated with EMD 21388, a synthetic flavonoid that displaces T4 from transthyretin. Endocrinology, 130(3), 1525–1532.
Midgley, J. E. (2001) Direct and indirect free thyroxine assay methods: theory and practice. Clin. Chem. 47(8): 1353-1363.
Miksys, S. and R.F. Tyndale. (2004) The unique regulation of brain cytochrome P450 2 (CYP2) family enzymes by drugs and genetics. Drug Metab. Rev. 36(2): 313-333.
Montano, M., E. Coccco, C. Guignard, G. Marsh, L. Hoffmann, A. Bergman, A.C. Gutleb and A.J. Murk. (2012) New approaches to assess the transthyretin binding capacity of bioactivated thyroid hormone disruptors. Toxicol. Sci. 130(1): 94-105.
Morse, D.C., E.K. Wehler, W. Wesseling, J.H. Koeman and A. Brouwer. (1996) Alterations in rat brain thyroid hormone status following pre- and postnatal exposure to polychlorinated biphenyls (Aroclor 1254). Toxicol. Appl. Pharmacol. 136(2): 269-279.
Morse, D.C., D. Groen, M. Veerman, C.J. van Amerongen, H.B. Koeter, A.E. Smits van Proojie, T.J. Visser, J.H. Koeman and A. Brouwer. (1993) Interference of polychlorinated biphenyls in hepatic and brain thyroid hormone metabolism in fetal and neonatal rats. Toxicol. Appl. Pharmacol. 122(1) :27-33.
Munro, S.L., C.F. Lim, J.G. Hall, J.W. Barlow, D.J. Craik, D.J. Topliss and J.R. Stockigt (1989) Drug competition for thyroxine binding to transthyretin (prealbumin): comparison with effects on thyroxine-binding globulin. J. Clin. Endocrinol. Metab. 68(6): 1141-1147,
Nishimura M, Naito S 2008 Tissue-specific mRNA expression profiles of human solute carrier transporter superfamilies. Drug Metab Pharmacokinet 23:22-44
Pedraza, P., Calvo, R., Obregón, M. J., Asuncion, M., Escobar Del Rey, F., & Morreale De Escobar, G. (1996). Displacement of T4 from transthyretin by the synthetic flavonoid EMD 21388 results in increased production of T3 from T4 in rat dams and fetuses. Endocrinology, 137(11), 4902–4914. http://doi.org/10.1210/en.137.11.4902
Purkey, H.E., M.I. Dorrell and J.W. Kelly. (2001) Evaluating the binding selectivity of transthyretin amyloid fibril inhibitors in blood plasma. Proc. Natl. Acad. Sci. USA 98(10): 5566-5571.
Refetoff, S., N.I. Robin and V.S. Fang. (1970) Parameters of thyroid function in serum of 16 selected vertebrate species: a study of PBI, serum T4, free T4, and the pattern of T4 and T3 binding to serum proteins. Endocrinology 86(4): 793-805.
Refetoff, S. (2015) Thyroid Hormone Serum Transport Proteins. In: De Groot LJ, Chrousos G, Dungan K, Feingold KR, Grossman A, Hershman JM, Koch C, Korbonits M, McLachlan R, New M, Purnell J, Rebar R, Singer F, Vinik A, editors. Endotext [Internet]. South Dartmouth (MA): MDText.com, Inc.; 2000.
Ren, X.M., L.H. Guo, Y. Gao, B.T. Zhang and B. Wan. (2013) Hydroxylated polybrominated diphenyl ethers exhibit different activities on thyroid hormone receptors depending on their degree of bromination. Toxicol. Appl. Pharamacol. 268(3): 256-263.
Ren, X. M., & Guo, L. H. (2012). Assessment of the binding of hydroxylated polybrominated diphenyl ethers to thyroid hormone transport proteins using a site-specific fluorescence probe. Environmental Science and Technology, 46(8), 4633–4640. http://doi.org/10.1021/es2046074
Rerat, C. and H.G. Schwick (1967) [Crystallographic data of blood plasma prealbumin]. [Article in French] Acta Crystallogr. 22(3): 441-442.
Richardson, S. J. (2007). Cell and molecular biology of transthyretin and thyroid hormones. International Review of Cytology, 258(January), 137–93. http://doi.org/10.1016/S0074-7696(07)58003-4
Richardson, S. J., Wijayagunaratne, R. C., D’Souza, D. G., Darras, V. M., & Van Herck, S. L. J. (2015). Transport of thyroid hormones via the choroid plexus into the brain: the roles of transthyretin and thyroid hormone transmembrane transporters. Frontiers in Neuroscience, 9(March), 1–8.
Rickenbacher, U., McKinney, J. D., Oatley, S. J., & Blake, C. C. (1986). Structurally specific binding of halogenated biphenyls to thyroxine transport protein. Journal of Medicinal Chemistry, 29(5), 641–648.
Ritchie, J.W. and P.M. Taylor. (2001) Role of the System L permease LAT1 in amino acid and iodothyronine transport in placenta. Biochem. J. 356(Part 3); 719-725.
Riu, A., J.P. Cravedi, L. Debrauwer, A. Garcia, C. Canlet, I. Jouanin and D. Zalko. (2008) Environ. Int. 34(3): 318-329.
Rivera, S., and Lock, B. (2008). The reptilian thyroid and parathyroid glands. Vet. Clin. North Am. Exot. Anim. Pract. 11, 163–175, viii.
Roberts LM, Woodford K, Zhou M, Black DS, Haggerty JE, Tate EH, Grindstaff KK, Mengesha W, Raman C, Zerangue N 2008 Expression of the thyroid hormone transporters MCT8 (SLC16A2) and OATP14 (SLCO1C1) at the blood-brain barrier. Endocrinology 149:6251-6261
Rotroff, D.M., B.A. Wetmore, D.J. Dix, S.S. Ferguson, H.J. Clewell, K.A. Houck, E.L. Lecluyse, M.E. Anersen, R.S. Judson, C.M. Smith, M.A. Sochaski, R.J. Kavlock, F. Boellmann, M.T. Martin, D.M. Reif, J.F. Wambaugh and R.S. Thomas. (2010) Incorporating human dosimetry and exposure into high-throughput in vitro toxicity screening. 117(2): 348-358.
Sato, K., J. Sugawara, T. Sato, H. Mizutamari, T. Suzuki, A. Ito, T. Mikkaichi, T. Onogawa, M. Tanemoto, M. Unno, T. Abe and K. Okamura. (2003) Expression of organic anion transporting polypeptide E (OATP-E) in human placenta. Placenta 24(2-3): 144-148.
Schreiber, G. (2002). The evolutionary and integrative roles of transthyrein in thyroid hormone homeostasis. Journal of Endocrinology, 175(1), 61–73. http://doi.org/10.1677/joe.0.1750061
Schroder van der Elst, J.P., D. van der Heide, H. Rokos, G. Morreale de Escobar and J. Kohrlre. (1998) Synthetic flavonoids cross the placenta in the rat and are found in fetal brain. Am. J. Physiol. 274(2 Psrt 1): E253-E256.
Schroder van der Elst, J.P., D. van der Heide, H. Rokos, J. Kohrle and G. Morreale de Escobar. (1997) Different tissue distribution, elimination, and kinetics of thyroxine and its conformational analog, the synthetic flavonoid EMD 49209 in the rat. Endocrinology 138(1): 79-84.
Schuur, A.G., F.M. Boekhorst, A. Brouwer and T.J. Visser. (1997) Extrathyroidal effects of 2,3,7,8-tetrachlorodibenzo-p-dioxin on thyroid hormone turnover in male Sprague-Dawley rats. Endocrinology 138(9): 3727-3734.
Sinjari, T. and P.O. Darnerud. (1998) Hydroxylated polychlorinated biphenyls: placental transfer and effects on thyroxine in the foetal mouse. Xenobiotica 28(1): 21-30.
Sparkes, R.S., H. Sasaki, T. Mohandas, K. Yoshioka, I. Kilsak, Y. Sasaki, C. Heinzmann and M.I. Simon. (1987) Assignment of the prealbumin (PALB) gene (familial amyloidotic polyneuropathy) to human chromosome region 18q11.2-q12.1. Hum. Genet. 75(2): 151-154.
Stapleton, H.M., S.M. Kelly, R. Pei, R.J. Letcher and C. Gunsch. (2009) Metabolism of polybrominated diphenyl ethers (PBDEs) by human hepatocytes in vitro. Environ. Health Perspect. 117(2): 197-202.
Tohyama K, Kusuhara H, Sugiyama Y 2004 Involvement of multispecific organic anion transporter, Oatp14 (Slc21a14), in the transport of thyroxine across the blood-brain barrier. Endocrinology
Ucan-Marin, F., A. Arukwe, A.S. Mortensen, G.W. Gabrielsen and R.J. Letcher. (2010) Recombinant albumin and transthyretin transport proteins from two gull species and human: chlorinated and brominated contaminant binding and thyroid hormones. Environ. Sci. Technol. 44(1): 497-504.
Van Birgelen, A.P., E.A. Smit, I.M. Kampen, C.N. Groeneveld, K.M. Case, J. Van der Kolk, H. Poiger, M. Van den Berg, J.H. Koeman and A. Brouwer. (1995) Subchronic effects of 2,3,7,8-TCDD or PCBs on thyroid hormone metabolism: use in risk assessment. Eur. J. Pharmacol. 293(1) : 77-85.
Van den Berg, K. J. (1990). Interaction of chlorinated phenols with thyroxine binding sites of human transthyretin, albumin and thyroid binding globulin. Chemico-Biological Interactions, 76(1), 63–75.
Van den Berg, K. J., Van Raaij, J. a G. M., Bragt, P. C., & Notten, W. R. F. (1991). Interactions of halogenated industrial chemicals with transthyretin and effects on thyroid hormone levels in vivo. Archives of Toxicology, 65(1), 15–19.
Viberg, H., A. Fredriksson and P. Eriksson. (2002) Neonatal exposure to the brominated flame retardant 2,2',4,4',5-pentabromodiphenyl ether causes altered susceptibility in the cholinergic transmitter system in the adult mouse. Toxicol. Sci. 67(1): 104-107.
Viollon-Abadie, C., D. Lassere, E. Debruyne, L. Nicod, N. Carmichael and L. Richert. (1999) Phenobarbital, beta-naphthoflavone, clofibrate, and pregnenolone-16alpha-carbonitrile do not affect hepatic thyroid hormone UDP-glucuronosyl transferase activity, and thyroid gland function in mice. Toxicol. Appl. Pharmacol. 155(1) 1-12.
Visser, T.J. and R.P. Peeters. (2012) Metabolism of thyroid hormone. In: De Groot LJ, Chrousos G, Dungan K, Feingold KR, Grossman A, Hershman JM, Koch C, Korbonits M, McLachlan R, New M, Purnell J, Rebar R, Singer F, Vinik A, editors. Endotext [Internet]. South Dartmouth (MA): MDText.com, Inc.; 2000-.
Visser, T. J. (2010). Cellular Uptake of Thyroid Hormones. In: De Groot LJ, Chrousos G, Dungan K, Feingold KR, Grossman A, Hershman JM, Koch C, Korbonits M, McLachlan R, New M, Purnell J, Rebar R, Singer F, Vinik A, editors. Endotext [Internet]. South Dartmouth (MA): MDText.com, Inc.; 2000-.
Visser, T.J. (1996) Role of sulfate in thyroid hormone sulfation. Eur. J. Endocrinol. 134(1): 12-14.
Visser, T.J., E. Kaptein, J.A. van Raaij, C.T. Joe, T. Ebner and B. Burchell. (1993)
Multiple UDP-glucuronyltransferases for the glucuronidation of thyroid hormone with preference for 3,3',5'-triiodothyronine (reverse T3). FEBS Lett. 315(1): 65-68.
Weiss, J.M., P.L. Andersson, M.H. Lamoree, P.E. Leonards, S.P. van Leeuwen and T. Hamers. (2009) Competitive binding of poly- and perfluorinated compounds to the thyroid hormone transport protein transthyretin. Toxicol. Sci. 109(2): 206-216.
Weiss, J. M., Andersson, P. L., Zhang, J., Simon, E., Leonards, P. E. G., Hamers, T., & Lamoree, M. H. (2015). Tracing thyroid hormone-disrupting compounds: database compilation and structure-activity evaluation for an effect-directed analysis of sediment. Analytical and Bioanalytical Chemistry, 5625–5634. http://doi.org/10.1007/s00216-015-8736-9
Yamauchi, K., A. Ishihara, H. Fukazawa and Y. Terao. (2003) Competitive interactions of chlorinated phenol compounds with 3,3',5-triiodothyronine binding to transthyretin: detection of possible thyroid-disrupting chemicals in environmental waste water. Toxicol. Appl. Pharmacol. 187(2): 110-117.
Yamawaki, T. M., and Laurent, G. (2015). The reptilian brain. Curr. Biol. 25, R317–R321
Yen, P. M. (2001). Physiological and molecular basis of thyroid hormone action. Physiological Reviews, 81(3), 1097–1142.
Zhang, J., J.H. Kamstra, M. Ghorbanzadeh, J.M. Weiss, T. Hamers and P.L. Andersson. (2015) In Silico Approach To Identify Potential Thyroid Hormone Disruptors among Currently Known Dust Contaminants and Their Metabolites. Environ. Sci. Technol. 49(16): 10099-10107.
Zoeller, R. T., Tan, S. W., & Tyl, R. W. (2007). General background on the hypothalamic-pituitary-thyroid (HPT) axis. Critical Reviews in Toxicology, 37(1-2), 11–53.
Zoeller, R.T. and J. Rovet. (2004) Timing of thyroid hormone action in the developing brain: clinical observations and experimental findings. J. Neuroendocrinol. 16(10): 809-818.